alpha-Linolenic Acid
Cricetulus griseus, Comparative Toxicogenomics Database, MeSH D017962

Alpha-Linolenic Acid affects the localization of protein:
- PRKCA (PMID 23285216)
